# UDP-4-amino-4-deoxy-L-arabinose-oxoglutarate aminotransferase
KEGG ortholog K26217
Symbol: wbgX

## Reactions catalysed
- UDP-2-acetamido-4-dehydro-2,6-dideoxyglucose <=> UDP-2-acetamido-4-amino-2,4,6-trideoxy-D-galactose (R13087)

## Pathways
- O-Antigen nucleotide sugar biosynthesis (map00541)
- Metabolic pathways (map01100)
- Biosynthesis of nucleotide sugars (map01250)

## Modules
- UDP-D-FucNAc4N biosynthesis, UDP-GlcNAc => UDP-D-FucNAc4N (M01037)

## Cross-references
- COG: COG0399

## References
- Shepherd JG et al. Comparison of O-antigen gene clusters of Escherichia coli (Shigella) sonnei and Plesiomonas shigelloides O17: sonnei gained its current plasmid-borne O-antigen  genes from P. shigelloides in a recent event. Infect Immun 68:6056-61 (2000) doi:10.1128/IAI.68.10.6056-6061.2000
- Xu DQ et al. Molecular cloning and characterization of genes for Shigella sonnei form I O polysaccharide: proposed biosynthetic pathway and stable expression in a live salmonella vaccine vector. Infect Immun 70:4414-23 (2002) doi:10.1128/IAI.70.8.4414-4423.2002
